IL1RL2: innate immunity interactions
Curated in InnateDB. Organism: Homo sapiens.

GATA3 interacts with IL1RL2 (physical association; IL1RL2 dna). chromatin immunoprecipitation assay, T-helper 1 cell, peripheral blood, PMID 23232398
TBX21 interacts with IL1RL2 (physical association; IL1RL2 dna). chromatin immunoprecipitation assay, T-helper 1 cell, peripheral blood, PMID 23232398